eIF4F (eIF4F [cytosol])
Signalling relations curated in SPIKE. Organism: Homo sapiens.
Generated from Reactome eIF4F__cytosol_1

- Complex with members: eIF4A subunits complex, EIF4G1, EIF4E